Pseudomonas aeruginosa LPS core precursor 5+KDO2-lipidA (cpd17062) in ModelSEED biochemistry

formula C146H260N2O79P2, charge 0

Synonyms: Pseudomonas aeruginosa LPS core precursor 5 + KDO2-lipidA

Formed in:
- 2 dTDP-rhamnose + Pseudomonas aeruginosa LPS core precursor 4+KDO2-lipidA <=> 2 dTDP + Pseudomonas aeruginosa LPS core precursor 5+KDO2-lipidA (rxn13868)
Consumed in:
- UDP-glucose + Pseudomonas aeruginosa LPS core precursor 5+KDO2-lipidA <=> UDP + Pseudomonas aeruginosa LPS core precursor 6+KDO2-lipidA (rxn13869)